Reaction: 6-Hydroxyferuloyl-CoA = (E)-feruloyl-CoA + H2O
Not balanced or not checked.

The same reaction in each source database:
- ModelSEED: H2O + Feruloyl-CoA = 2 H+ + 6'-hydroxyferuloyl-CoA

Names: RXN4FS-5; rxn1483_x; rxn1483_r

Source identifiers: ModelSEED rxn33551, ModelSEED rxn33552
MetaNetX MNXR180336
